butylbenzyl phthalate
Danio rerio, Comparative Toxicogenomics Database, MeSH C027561

Butylbenzyl phthalate results in increased expression of mRNA:
- amy2a, c3a.3, cpa1, crestin, ddit3, gstp1.1, he1.2, il1b, lepb, marchf5, nes, prl, srfb, tnnt2a, ttr (PMID 34933018)

Butylbenzyl phthalate results in decreased expression of mRNA:
- apoa4a, apoba, cpsf4, opn1lw1, opn1lw2, opn1mw2, opn1sw1, opn1sw2, rho, tpm1 (PMID 34933018)

Butylbenzyl phthalate affects the activity of protein:
- cat (PMID 34933018)

Interactions in context:
- butylbenzyl phthalate binds to and results in increased activity of ESR1 protein (PMID 33049310)
- butylbenzyl phthalate binds to and results in increased activity of ESR2A protein (PMID 33049310)
- butylbenzyl phthalate binds to and results in increased activity of ESR2B protein (PMID 33049310)

Effects on cell and tissue processes:
- butylbenzyl phthalate affects embryo development, in Embryo, Nonmammalian (PMID 34933018)
- butylbenzyl phthalate results in decreased glutathione peroxidase activity, in Embryo, Nonmammalian (PMID 34933018)
- butylbenzyl phthalate results in decreased hatching, in Embryo, Nonmammalian (PMID 34933018)
- butylbenzyl phthalate affects lipid catabolic process, in Embryo, Nonmammalian (PMID 34933018)
- [butylbenzyl phthalate affects lipid catabolic process] which results in increased abundance of Malondialdehyde, in Embryo, Nonmammalian (PMID 34933018)
- butylbenzyl phthalate results in decreased superoxide dismutase activity, in Embryo, Nonmammalian (PMID 34933018)
